Proteins significantly altered by torcetrapib associated with aldosterone synthesis or function
Improving Assessment of Drug Safety Through Proteomics. Stephen A. Williams, et al. Circulation. 2018 Mar 6;137(10):999-1010. PMC5839936, F2

Proteins significantly altered by torcetrapib associated with aldosterone synthesis or function. Nodes represent gene symbol name, corresponding to protein measured. Degree of intensity of the node color (red) indicates degree of significance of the false discovery rate P value. Dashed lines correspond to the implicated function of the given proteins according to the Ingenuity Pathway Analysis knowledge bank. Node shapes denote cytokine (□), growth factor (□), and other (○). ANGPT2 indicates angiopoietin-2; BMP6, bone morphometric protein 6; DKK3, Dickkopf-related protein 3; NPPB, natriuretic peptide B; POMC, pro-opiomelanocortin; PYY, peptide YY; and TGFB1, transforming growth factor-β1. *Given protein was represented in the modified aptamer assay more than once.

Possible Homo sapiens genes, matched automatically to the figure's text: DKK3, ANGPT2, POMC, BMP6, TGFB1, VIP, NPPB, PYY
